Peptidoglycan biosynthesis in Clostridium perfringens (strain 13 / Type A)

Class: Cell wall biogenesis

Member: D-alanine--D-alanine ligase A, gene ddlA (CPE1315), UniProt Q8XKS9, EC 6.3.2.4
  2 D-alanine + ATP = D-alanyl-D-alanine + ADP + phosphate + H(+) [RHEA:11224]
  Cofactors: Mg(2+), Mn(2+)
  Location: Cytoplasm
  Function: Cell wall formation.
  Evidence for the pathway: by sequence model
Member: D-alanine--D-alanine ligase B, gene ddlB (CPE0819), UniProt Q8XM71, EC 6.3.2.4
  2 D-alanine + ATP = D-alanyl-D-alanine + ADP + phosphate + H(+) [RHEA:11224]
  Cofactors: Mg(2+), Mn(2+)
  Location: Cytoplasm
  Evidence for the pathway: by sequence model
Member: Phospho-N-acetylmuramoyl-pentapeptide-transferase, gene mraY (CPE1860), UniProt Q8XJA1, EC 2.7.8.13
  UDP-N-acetyl-alpha-D-muramoyl-L-alanyl-gamma-D-glutamyl-meso-2,6-diaminopimeloyl-D-alanyl-D-alanine + di-trans,octa-cis-undecaprenyl phosphate = di-trans,octa-cis-undecaprenyl diphospho-N-acetyl-alpha-D-muramoyl-L-alanyl-D-glutamyl-meso-2,6-diaminopimeloyl-D-alanyl-D-alanine + UMP [RHEA:28386]
  Cofactors: Mg(2+)
  Location: Cell membrane; Multi-pass membrane protein
  Evidence for the pathway: by sequence model
Member: UDP-N-acetylglucosamine 1-carboxyvinyltransferase 1, gene murA1 (CPE2184), UniProt Q8XID7, EC 2.5.1.7
  phosphoenolpyruvate + UDP-N-acetyl-alpha-D-glucosamine = UDP-N-acetyl-3-O-(1-carboxyvinyl)-alpha-D-glucosamine + phosphate [RHEA:18681]
  Location: Cytoplasm
  Evidence for the pathway: by sequence model
Member: UDP-N-acetylglucosamine 1-carboxyvinyltransferase 2, gene murA2 (CPE2606), UniProt Q8XH79, EC 2.5.1.7
  phosphoenolpyruvate + UDP-N-acetyl-alpha-D-glucosamine = UDP-N-acetyl-3-O-(1-carboxyvinyl)-alpha-D-glucosamine + phosphate [RHEA:18681]
  Location: Cytoplasm
  Evidence for the pathway: by sequence model
Member: UDP-N-acetylenolpyruvoylglucosamine reductase, gene murB (CPE0353), UniProt Q8XNI0, EC 1.3.1.98
  UDP-N-acetyl-alpha-D-muramate + NADP(+) = UDP-N-acetyl-3-O-(1-carboxyvinyl)-alpha-D-glucosamine + NADPH + H(+) [RHEA:12248]
  Cofactors: FAD
  Location: Cytoplasm
  Function: Cell wall formation.
  Evidence for the pathway: by sequence model
Member: UDP-N-acetylmuramate--L-alanine ligase, gene murC (CPE2493), UniProt Q8XHJ0, EC 6.3.2.8
  UDP-N-acetyl-alpha-D-muramate + L-alanine + ATP = UDP-N-acetyl-alpha-D-muramoyl-L-alanine + ADP + phosphate + H(+) [RHEA:23372]
  Location: Cytoplasm
  Evidence for the pathway: by sequence model
Member: UDP-N-acetylmuramoylalanine--D-glutamate ligase, gene murD (CPE2459), UniProt Q8XHM4, EC 6.3.2.9
  UDP-N-acetyl-alpha-D-muramoyl-L-alanine + D-glutamate + ATP = UDP-N-acetyl-alpha-D-muramoyl-L-alanyl-D-glutamate + ADP + phosphate + H(+) [RHEA:16429]
  Location: Cytoplasm
  Function: Cell wall formation. Catalyzes the addition of glutamate to the nucleotide precursor UDP-N-acetylmuramoyl-L-alanine (UMA).
  Evidence for the pathway: by sequence model
Member: UDP-N-acetylmuramoyl-L-alanyl-D-glutamate--2,6-diaminopimelate ligase, gene murE (CPE1862), UniProt Q8XJ99, EC 6.3.2.13
  UDP-N-acetyl-alpha-D-muramoyl-L-alanyl-D-glutamate + meso-2,6-diaminopimelate + ATP = UDP-N-acetyl-alpha-D-muramoyl-L-alanyl-gamma-D-glutamyl-meso-2,6-diaminopimelate + ADP + phosphate + H(+) [RHEA:23676]
  Cofactors: Mg(2+)
  Location: Cytoplasm
  Function: Catalyzes the addition of meso-diaminopimelic acid to the nucleotide precursor UDP-N-acetylmuramoyl-L-alanyl-D-glutamate (UMAG) in the biosynthesis of bacterial cell-wall peptidoglycan.
  Evidence for the pathway: by sequence model
Member: UDP-N-acetylglucosamine--N-acetylmuramyl-(pentapeptide) pyrophosphoryl-undecaprenol N-acetylglucosamine transferase, gene murG (CPE2063), UniProt Q8XIQ1, EC 2.4.1.227
  di-trans,octa-cis-undecaprenyl diphospho-N-acetyl-alpha-D-muramoyl-L-alanyl-D-glutamyl-meso-2,6-diaminopimeloyl-D-alanyl-D-alanine + UDP-N-acetyl-alpha-D-glucosamine = di-trans,octa-cis-undecaprenyl diphospho-[N-acetyl-alpha-D-glucosaminyl-(1->4)]-N-acetyl-alpha-D-muramoyl-L-alanyl-D-glutamyl-meso-2,6-diaminopimeloyl-D-alanyl-D-alanine + UDP + H(+) [RHEA:31227]
  Location: Cell membrane; Peripheral membrane protein; Cytoplasmic side
  Function: Cell wall formation. Catalyzes the transfer of a GlcNAc subunit on undecaprenyl-pyrophosphoryl-MurNAc-pentapeptide (lipid intermediate I) to form undecaprenyl-pyrophosphoryl-MurNAc-(pentapeptide)GlcNAc (lipid intermediate II).
  Evidence for the pathway: by sequence model
Member: Glutamate racemase, gene murI (CPE2568), UniProt Q8XHB7, EC 5.1.1.3
  L-glutamate = D-glutamate [RHEA:12813]
  Function: Provides the (R)-glutamate required for cell wall biosynthesis.
  Evidence for the pathway: by sequence model
Member: Penicillin-binding protein 1A, gene pbpA (CPE1962), UniProt Q8XJ01, EC 2.4.99.28, 3.4.16.4
  [GlcNAc-(1->4)-Mur2Ac(oyl-L-Ala-gamma-D-Glu-L-Lys-D-Ala-D-Ala)](n)-di-trans,octa-cis-undecaprenyl diphosphate + beta-D-GlcNAc-(1->4)-Mur2Ac(oyl-L-Ala-gamma-D-Glu-L-Lys-D-Ala-D-Ala)-di-trans,octa-cis-undecaprenyl diphosphate = [GlcNAc-(1->4)-Mur2Ac(oyl-L-Ala-gamma-D-Glu-L-Lys-D-Ala-D-Ala)](n+1)-di-trans,octa-cis-undecaprenyl diphosphate + di-trans,octa-cis-undecaprenyl diphosphate + H(+) [RHEA:23708]
  Preferential cleavage: (Ac)2-L-Lys-D-Ala-|-D-Ala. Also transpeptidation of peptidyl-alanyl moieties that are N-acyl substituents of D-alanine.
  Location: Cell membrane; Single-pass type II membrane protein
  Function: Cell wall formation. Synthesis of cross-linked peptidoglycan from the lipid intermediates. The enzyme has a penicillin-insensitive transglycosylase N-terminal domain (formation of linear glycan strands) and a penicillin-sensitive transpeptidase C-terminal domain (cross-linking of the peptide subunits).
